ZNF10 (Homo sapiens): relations recorded in Comparative Toxicogenomics Database
Gene-to-gene relations here were derived automatically, often by joining two papers through a shared chemical. They need not mean that one gene acts on the other.

ZNF10 has its expression controlled by NOG [PMID 27188386].
ZNF10 is affected by Arsenic [PMID 25304211]; Mercury [PMID 19937285]; N(alpha)-methyl-L-tryptophan [PMID 31054353]; Vitamin E [PMID 19244175]; avobenzone [PMID 31016361]; benzo[a]pyrene [PMID 27901495]; bisphenol A [PMID 31601247]; butanal [PMID 26079696]; cadmium atom [PMID 35301059]; copper(II) oxide [PMID 22077320]; copper(II) sulfate [PMID 19549813]; dorsomorphin [PMID 27188386]; doxorubicin [PMID 29803840]; hydroquinone [PMID 31256213]; methotrexate [PMID 17400583]; nickel atom [PMID 24768652, 25583101]; phenylmercury acetate [PMID 26272509, 27188386]; temozolomide [PMID 31758290]; trichostatin A [PMID 24935251]; urethane [PMID 28818685]; valproic acid [PMID 28001369].